Peptidoglycan biosynthesis in Shewanella sediminis (strain HAW-EB3)

Class: Cell wall biogenesis

Member: D-alanine--D-alanine ligase, gene ddl (Ssed_1920), UniProt A8FUK8, EC 6.3.2.4
  2 D-alanine + ATP = D-alanyl-D-alanine + ADP + phosphate + H(+) [RHEA:11224]
  Cofactors: Mg(2+), Mn(2+)
  Location: Cytoplasm
  Evidence for the pathway: by sequence model
Member: Probable peptidoglycan glycosyltransferase FtsW, gene ftsW (Ssed_0409), UniProt A8FQ99, EC 2.4.99.28
  [GlcNAc-(1->4)-Mur2Ac(oyl-L-Ala-gamma-D-Glu-L-Lys-D-Ala-D-Ala)](n)-di-trans,octa-cis-undecaprenyl diphosphate + beta-D-GlcNAc-(1->4)-Mur2Ac(oyl-L-Ala-gamma-D-Glu-L-Lys-D-Ala-D-Ala)-di-trans,octa-cis-undecaprenyl diphosphate = [GlcNAc-(1->4)-Mur2Ac(oyl-L-Ala-gamma-D-Glu-L-Lys-D-Ala-D-Ala)](n+1)-di-trans,octa-cis-undecaprenyl diphosphate + di-trans,octa-cis-undecaprenyl diphosphate + H(+) [RHEA:23708]
  Location: Cell inner membrane; Multi-pass membrane protein
  Function: Peptidoglycan polymerase that is essential for cell division.
  Evidence for the pathway: by sequence model
Member: Phospho-N-acetylmuramoyl-pentapeptide-transferase, gene mraY (Ssed_0407), UniProt A8FQ97, EC 2.7.8.13
  UDP-N-acetyl-alpha-D-muramoyl-L-alanyl-gamma-D-glutamyl-meso-2,6-diaminopimeloyl-D-alanyl-D-alanine + di-trans,octa-cis-undecaprenyl phosphate = di-trans,octa-cis-undecaprenyl diphospho-N-acetyl-alpha-D-muramoyl-L-alanyl-D-glutamyl-meso-2,6-diaminopimeloyl-D-alanyl-D-alanine + UMP [RHEA:28386]
  Cofactors: Mg(2+)
  Location: Cell inner membrane; Multi-pass membrane protein
  Evidence for the pathway: by sequence model
Member: UDP-N-acetylglucosamine 1-carboxyvinyltransferase, gene murA (Ssed_0739), UniProt A8FR77, EC 2.5.1.7
  phosphoenolpyruvate + UDP-N-acetyl-alpha-D-glucosamine = UDP-N-acetyl-3-O-(1-carboxyvinyl)-alpha-D-glucosamine + phosphate [RHEA:18681]
  Location: Cytoplasm
  Function: Cell wall formation. Adds enolpyruvyl to UDP-N-acetylglucosamine.
  Evidence for the pathway: by sequence model
Member: UDP-N-acetylenolpyruvoylglucosamine reductase, gene murB (Ssed_4335), UniProt A8G1G4, EC 1.3.1.98
  UDP-N-acetyl-alpha-D-muramate + NADP(+) = UDP-N-acetyl-3-O-(1-carboxyvinyl)-alpha-D-glucosamine + NADPH + H(+) [RHEA:12248]
  Cofactors: FAD
  Location: Cytoplasm
  Function: Cell wall formation.
  Evidence for the pathway: by sequence model
Member: UDP-N-acetylmuramate--L-alanine ligase, gene murC (Ssed_0411), UniProt A8FQA1, EC 6.3.2.8
  UDP-N-acetyl-alpha-D-muramate + L-alanine + ATP = UDP-N-acetyl-alpha-D-muramoyl-L-alanine + ADP + phosphate + H(+) [RHEA:23372]
  Location: Cytoplasm
  Function: Cell wall formation.
  Evidence for the pathway: by sequence model
Member: UDP-N-acetylglucosamine--N-acetylmuramyl-(pentapeptide) pyrophosphoryl-undecaprenol N-acetylglucosamine transferase, gene murG (Ssed_0410), UniProt A8FQA0, EC 2.4.1.227
  di-trans,octa-cis-undecaprenyl diphospho-N-acetyl-alpha-D-muramoyl-L-alanyl-D-glutamyl-meso-2,6-diaminopimeloyl-D-alanyl-D-alanine + UDP-N-acetyl-alpha-D-glucosamine = di-trans,octa-cis-undecaprenyl diphospho-[N-acetyl-alpha-D-glucosaminyl-(1->4)]-N-acetyl-alpha-D-muramoyl-L-alanyl-D-glutamyl-meso-2,6-diaminopimeloyl-D-alanyl-D-alanine + UDP + H(+) [RHEA:31227]
  Location: Cell inner membrane; Peripheral membrane protein; Cytoplasmic side
  Function: Cell wall formation. Catalyzes the transfer of a GlcNAc subunit on undecaprenyl-pyrophosphoryl-MurNAc-pentapeptide (lipid intermediate I) to form undecaprenyl-pyrophosphoryl-MurNAc-(pentapeptide)GlcNAc (lipid intermediate II).
  Evidence for the pathway: by sequence model
